Scopolamine butylbromide (JP18)
KEGG drug D01451
Also called: Butylscopolamine bromide; Buscopan (TN)

Properties:
  Formula: C21H30NO4. Br
  Exact mass: 439.1358
  Mol weight: 440.37

Efficacy:
  Antispasmodic, Muscarinic acetylcholine receptor antagonist

Pathways of the targets:
  Calcium signaling pathway (hsa04020)
  Neuroactive ligand-receptor interaction (hsa04080)
  Cholinergic synapse (hsa04725)
  Gastric acid secretion (hsa04971)

Class:
  Neuropsychiatric agent
  DG01491  Muscarinic cholinergic receptor antagonist
  Gastrointestinal agent
  DG01975  Agents for peptic ulcer

Classification:
  Anatomical Therapeutic Chemical (ATC) classification > A ALIMENTARY TRACT AND METABOLISM > A03 DRUGS FOR FUNCTIONAL GASTROINTESTINAL DISORDERS > A03B BELLADONNA AND DERIVATIVES, PLAIN > A03BB Belladonna alkaloids, semisynthetic, quaternary ammonium compounds > A03BB01 Butylscopolamine
  Therapeutic category of drugs in Japan > 1  Agents affecting nervous system and sensory organs > 12  Agents affecting peripheral nervous system > 124  Antispasmodics > 1242  Atropines
  Classification of Japanese OTC drugs > Agents for digestive organs > 15 Stomach pain and cramp relievers
  Risk category of Japanese OTC drugs > Second-class OTC drugs > Inorganic and organic chemicals > Scopolamine butylbromide
  Drug groups > Neuropsychiatric agent > DG01491  Muscarinic cholinergic receptor antagonist
  Drug groups > Gastrointestinal agent > DG01975  Agents for peptic ulcer
  Target-based classification of drugs > G Protein-coupled receptors > Rhodopsin family > Acetylcholine (muscarinic) > CHRM
  Drugs listed in the Japanese Pharmacopoeia > Chemicals
  Rx-to-OTC switch list in Japan [br08314.html]

Comment:
  Tropane derivative
  Therapeutic category: 1242
  ATC code: A03BB01
  Product: D01451<JP>

Cross-references:
  CAS: 149-64-4
  PubChem: 7848514
  LigandBox: D01451
  NIKKAJI: J363.295D
